Gentamicins (part 1 of 5)
Rattus norvegicus, Comparative Toxicogenomics Database, MeSH D005839

Gentamicins results in increased expression of mRNA:
- 1700001K19Rikl, 2700097O09Rikl, 6430548M08Rikl, Aadat, Abat, Abca1, Abca12, Abca4, Abca5, Abcb11, Abcb1b, Abcb4, Abcc5, Abcc8, Abcf1, Abcf3, Abhd10, Abhd3, Abhd5, Abl2, Ablim3, Abraxas2, Abtb2, Abtb3, Acad11, Acbd4, Acer3, Acot2, Acot7, Acot8, Acot9, Acox1, Acox3, Acoxl, Acp7, Acrbp, Acsl1, Acsm5, Acta1, Actn3, Actn4, Actr1b, Acvr2a, Adam32, Adamts14, Adamts3, Adamts6, Adamts8, Adamtsl4, Adamtsl5, Adgrg1, Adgrl2, Adh7, Adipor1, Adissp, Adm, Adprs, Aen, Aff4, Afg2a, Agap1, Agbl3, Agfg2, Ago3, Agpat4, Agpat5, Ahcyl2, Ahi1, Ahr, Ahrr, Ahsa1, Aif1l, Aig1, Airim, Ajuba, Ak6, Akap1, Akap17a, Akap6, Akap8l, Akip1, Akirin1, Akirin2, Akr1b10, Akr1b15, Akr1c8, Akr7a2, Akr7a3, Akt1s1, Alb, Alcam, Aldh16a1, Aldh1a7, Aldh8a1, Aldh9a1, Alg3, Alkbh3, Aloxe3, Alpk1, Alpk3, Als2, Alyref, Ambra1, Amdhd2, Amh, Ammecr1l, Amn1, Amotl2, Ampd1, Anapc16, Anapc7, Angel1, Angptl4, Angptl6, Angptl8, Ank2, Ankhd1, Ankrd1, Ankrd12, Ankrd13c, Ankrd17, Ankrd2, Ankrd29, Ankrd61, Anks3, Anks6, Ankzf1, Anln, Anlnl1, Ano10, Ano3, Ano6, Anpep, Anxa3, Anxa7, Aoc3, Aopep, Ap3m2, Ap4b1, Ap4e1, Apba1, Apbb3, Apcdd1, Aplnr, Aplp1, Apoa1, Apoe, Apol9a, Apom, Appl2 (PMID 33387578)
- Araf, Arc, Areg, Arf2, Arfgap3, Arfgef2, Arfip2, Por, Arhgap10, Arhgap22, Arhgap23, Arhgap26, Arhgap27, Arhgap32, Arhgap33, Arhgap42, Arhgap8, Arhgef16, Arhgef2, Arhgef28, Arid1b, Arid4a, Arid5a, Arih2, Arl14, Arl4a, Arl5b, Arl5c, Arl8a, Armc5, Armc7, Armcx1, Armcx3, Armcx6, Arpp21, Arrdc2, Arrdc3, Arrdc4, Arsl, Arsk, Artn, Arv1, Ascc2, Ascc3, Asl, Asmt, Asmtl, Asns, Aspa, Asxl2, Atf5, Atf6, Atf6b, Atg101, Atg12, Atg13, Atg14, Atg16l2, Atg2b, Atg3, Atg4d, Atg9a, Atl1, Atl2, Atosb, Atp11a, Atp13a3, Atp13a4, Atp1b2, Atp1b4, Atp2c2, Atp6ap2, Atp6v0a1, Atp6v0c, Atp6v0d1, Atp6v1d, Atp6v1e1, Atp6v1f, Atp6v1g1, Atp6v1g2, Atp6v1h, Atp8b3, Atpaf2, Atrn, Atxn7, Atxn7l1, Auh, Aup1, Avpi1, Azi2, Azin1, B3gat3, B3gnt6, B4galt3, Bacc1, Bach2, Bag3, Bag6, Baiap2, Baiap2l1, Banp, Basp1, Batf3, Bax, Bbs7, Bcar1, Bcat1, Bcat2, Bcl2, Bcl2l13, Bcl7b, Bclaf3, Bcor, Bdh2, Bdkrb1, Bdkrb2, Bdnf, Best1, Best2, Bex2, Bex3, Bfsp1, Bhlha15, Bhlhe40, Bhlhe41, Bicd1, Bicd2, Bicral, Birc2, Birc3, Birc7, Bles03, Blnk, Bltp3b, Bmp2, Bmp2k, Bmper, Bnip1, Bnip5, Bod1, Bpnt1, Braf, Brd2, Bri3, Brpf1, Brsk1, Bsdc1, Bsg, Bspry, Btaf1, Btbd10 (PMID 33387578)
- Btbd9, Btc, Btg3, Btn1a1, Btn2a2, Btnl10, Btnl5, Btrc, C13h1orf115, C14h5orf52, Hdip1, C1galt1, C1h10orf88, C1h19orf81, C1qtnf2, C1rl, C2cd2, C2cd2l, C2h4orf17, C3ar1, Fam194c, C7h22orf23, Cabp1, Cachd1, Cacna1b, Cacna1f, Cacna1h, Cacnb1, Cacul1, Cacybp, Calr3, Camk2g, Camk2n2, Camkk1, Camkmt, Camsap1, Camta1, Cap2, Ca1, Slc40a1, Ca2, Carnmt1, Cars1, Casc3, Casp12, Casp8, Casz1, Catsperd, Cbx8, Cc2d1b, Ccar1, Ccdc112, Ccdc117, Ccdc124, Ccdc13, Ccdc134, Ccdc138, Ccdc15, Ccdc174, Ccdc180, Ccdc22, Ccdc43, Ccdc62, Ccdc71l, Ccdc9, Ccer2, Ccin, Ccl20, Ccl7, Ccn1, Ccn2, Ccna1, Ccnb1ip1, Ccnd1, Ccnh, Ccnj, Ccno, Ccrl2, Ccser2, Cd164l2, Cd200, Cd24, Cd274, Cd28, Cd55, Cd63, Cd99, Cda, Cdc42ep3, Cdc5l, Cdc73, Cdh10, Cdh17, Cdh24, Cdhr5, Cdipt, Cdk12, Cdk14, Cdk5r1, Cdk5rap1, Cdk5rap3, Cdkal1, Cdkl5, Cdkn1a, Cdkn2aip, Cds1, Ceacam18, Ceacam19, Cebpa, Cebpg, Celf2, Cenpk, Cenpm, Cenpn, Cenpv, Cep112, Cep295nl, Cep76, Cep89, Cept1, Cers6, Cert1, Ces1c, Ces1f, Cesl1, Cfap100, Cfap141, Cfap157, Cfap418, Cfap45, Cfap52, Cfap53, Cflar, Cgas, Cgrrf1, Ch25h, Chac1, Chchd2, Chd2, Chd7, Chic2, Chid1, Chka, Chkb, Chm, Chn1, Chordc1, Chp1, Chrdl1, Chrm1, Chrnb1 (PMID 33387578)
- Chrnb2, Chrnb4, Chrne, Chst11, Chst12, Chst15, Chtop, Ciao2b, Ciao3, Ciapin1, Ciart, Cimap2, Cimip2a, Cirbp, Cited1, Cited4, Ckmt1, Cks2, Clasrp, Clba1, Clca2, Clcn3, Clcn4, Clcn5, Clcn6, Cldn11, Cldn23, Cldn4, Cldnd1, Clec10a, Clec2d2, Clec2dl1, Clic2, Clic5, Clk3, Cln8, Clock, Clpb, Clstn3, Cmbl, Cmpk2, Cmtr1, Cnbp, Cndp2, Cnksr2, Cnksr3, Cnn3, Cnnm1, Cnnm2, Cnnm4, Cnot4, Cnppd1, Cnr1, Cnst, Cntd1, Cntf, Cntfr, Cntn1, Cntrob, Coa7, Coa8, Cobll1, Col11a2, Col14a1, Col7a1, Colec12, Commd7, Commd9, Comp, Cops4, Coq10a, Coq10b, Coq3, Coq5, Coq8a, Coq8b, Cox10, Cox11, Cox17, Cox18, Cox7a1, Cpe, Cpeb4, Cpox, Cpsf7, Cpt1b, Cpt1c, Crabp2, Crcp, Creb3l2, Creb5, Crebrf, Crebzf, Creg1, Creld1, Creld2, Crim1, Crkl, Crlf2, Crtap, Cry1, Cry2, Cryab, Crybg1, Cryl1, Csf1r, Csf2ra, Csf3, Csgalnact1, Csgalnact2, Csnk1e, Csrnp1, Csrp1, Cstf2, Cstf3, Ctns, Ctrb1, Ctsb, Ctsf, Ctsk, Ctsl, Cubn, Cutc, Cwc25, Cwc27, Cx3cl1, Cxcl1, Cxcl16, Cxxc1, Cyc1, Cygb, Cyld, Cyld-ps1, Cyp11a1, Cyp20a1, Cyp21a1, Cyp26a1, Cyp27a1, Cyp27b1, Cyp2b1, Cyp3a2, Cyp3a23-3a1, Cyp3a62, Cyp4f18, Cyp4v3, Cystm1, Daam1, Dact1, Dapp1, Dbp (PMID 33387578)
- Dbt, Dcaf11, Dcaf15, Dclk1, Dclre1b, Dcp1a, Dcps, Dctn2, Ddr2, Ddx49, Ddx5, Ddx50, Ddx52, Ddx59, Dedd2, Degs2, Dennd1b, Dennd4a, Dennd5a, Dennd5b, Denr, Depdc1, Depdc7, Derl3, Dgcr6, Dgkh, Dgki, Dhrs7b, Dhrsx, Dhtkd1, Dhx38, Dhx58, Diaph3, Dip2c, Dkk4, Dlc1, Dlg1, Dlgap2, Dlgap4, Dlgap5, Dll4, Dlx2, Dmac2l, Dmrt2, Dnaaf2, Dnah17, Dnah5, Dnah6, Dnah8, Dnai4, Dnaja1, Dnaja4, Dnajb1, Dnajb11, Dnajb2, Dnajb4, Dnajb5, Dnajb6, Dnajc11, Dnajc13, Dnajc17, Dnajc21, Dnhd1, Dnmbp, Dnmt3b, Dnttip1, Dnttip2, Doc2a, Dohh, Dok5, Dok6, Dok7, Dot1l, Dpf2, Dpf3, Dph2, Dph3, Dpm1, Dpp4, Dppa4, Dpyd, Dqx1, Drc3, Dstyk, Dtx3, Duox1, Duox2, Duoxa2, Dus2, Dusp1, Dusp10, Dusp12, Dusp13b, Dusp14, Dusp14l1, Dusp16, Dusp2, Dusp29, Dusp4, Dusp5, Dusp8, Dvl1, Dvl2, Dyrk1a, E2f5, E4f1, Eaf2, Ebf1, Ecel1, Edc3, Edn1, Edrf1, Eea1, Eepd1, Efhc1, Efl1, Efna1, Egfl7, Egr1, Egr2, Egr3, Egr4, Ehd4, Ehhadh, Eif1, Eif1b, Eif2b2, Eif2b3, Eif2d, Eif4ebp3, Eif5, Eif6, Eipr1, Elavl3, Elf3, Ell, Ell2, Elovl2, Elp5, Emc6, Emilin2, Eml5, Emp1, Enah, Endov, Enkur, Eno2, Enthd1, Entpd4, Eomes (PMID 33387578)
- Epc2, Epha1, Epha10, Epha2, Epha4, Epha7, Ephb3, Ephx3, Eps8, Eps8l2, Eral1, Erbb3, Ercc8, Ereg, Erfe, Eri1, Erlin1, Ern1, Ero1b, Erp27, Esam, Esd, Esyt2, Ethe1, Etv5, Ewsr1, Exoc3, Exoc3l2, Exoc6, Exosc10, Exph5, F10, F2rl1, F3, Fa2h, Fabp5, Fads3, Faf1, Faf2, Fam110b, Fam110c, Fam117a, Niban1, Fam131a, Fam133b, Fam13b, Fhip1a, Fam171b, Fam174c, Fam184a, Fam193a, Fam204a, Tasor2, Fam20a, Fam221a, Fam229a, Fam241a, Fam43a, Fam50a, Fam53c, Dipk1c, Fam72a, Fam81b, Sack1e, Sack1f, Fam98c, Fars2, Farsa, Fat3, Fat4, Fbxl12, Fbxo2, Fbxo28, Fbxo33, Fbxo34, Fbxo38, Fbxo4, Fbxo43, Fbxo6, Fbxo7, Fbxo8, Fcgr1a, Fcgr2a, Fchsd1, Fcmr, Fcrlb, Fdx2, Fdxacb1, Fer, Fer1l5, Fer1l6, Fermt3, Fgd3, Fgf19, Fhip1b, Fhl2, Filip1, Filip1l, Fitm1, Fiz1, Fkbp2, Flacc1, Flcn, Flnb, Flrt3, Flt1, Flt4, Flvcr2, Flywch1, Fmc1, Fn1, Fndc3b, Fnip2, Fos, Fosb, Fosl1, Foxd1, Foxg1, Foxn1, Foxn2, Foxo3, Foxp3, Foxq1, Foxred2, Fpr2l1, Frat2, Frmd6, Fscn3, Fstl3, Fth1, Ftl1, Fubp1, Fundc2, Fxr2, Fzd9, Gab1, Gab2, Gabarap, Gabarapl2, Gabbr1, Gabbr2, Gabrb2, Gadd45a, Gadd45b, Gadd45g, Gak, Gal3st3, Galk2, Galm, Galnt14 (PMID 33387578)
- Galnt3, Galnt6, Gapdhs, Garem2, Garin1b, Garin4, Gatad1, Gbf1, Gbp1, Gbp5, Gcfc2, Gcgr, Gch1, Gclm, Gcsh, Gdf1, Gdf15, Gdf6, Gem, Get3, Get4, Gfod1, Gfpt2, Gga3, Ggct, Ghdc, Ghitm, Ghr, Gipc2, Gjb2, Gla, Glb1l, Glb1l2, Glcci1, Glmp, Glrb, Glyr1, Gmeb2, Gna13, Gnal, Gnl2, Gnpda1, Gnptg, Gnrh1, Golga3, Golga4, Gorab, Gorasp1, Got1, Gpat3, Gpatch11, Gpatch2, Gpatch2l, Gpatch3, Gpatch8, Gpbp1, Gpc6, Gpd2, Gpr15, Gpr156, Gpr174, Gpr19, Gpr3, Gpr39, Gpr75, Gpr84, Gprasp1, Gprasp2, Gprc5a, Gprc5d, Gpx1, Gpx4, Grk2, Grm1, Grm4, Grpel1, Gse1, Gsg1, Gss, Gsta1, Gstp1, Qtman, Gtf2e1, Gtf2f1, Gtf2h1, Gtpbp2, Gtpbp6, Gtpbp8, Gulo, Gulp1, Gypc, Gzmc, H1f1, H1f10, H1f4, H2ac18, H2aj, H2ax, H2bc21, H2bc4, H3c1, H3c10, H3c13, H3f3b, H4c14, H4C16, H4f3, Habp4, Hacd1, Hagh, Hal, Hap1, Hapln3, Hapstr1, Has1, Hbegf, Hbs1l, Hcar2, Hccs, Hcfc1r1, Hdac3, Hdac4, Hdac5, Hdac6, Hdgf, Hdgfl2, Hdhd2, Heatr3, Heatr5a, Heatr6, Hebp1, Helz, Helz2, Herc6, Hes1, Hexb, Hexd, Hexim1, Hexim2, Hid1, Higd1a, Hinfp, Hint2, Hip1r, Hipk4, Hist1h2af, Hist1h2ah, Hist1h2ao, Hist1h2bg, Hist1h3b (PMID 33387578)
- Hist1h4a, Hist2h2aa2, Hist2h4a, Hist3h2ba, Hivep1, Hivep2, Hivep3, Hk2, Hlf, Hmgcl, Hmgxb3, Hnrnph3, Hnrnpl, Hnrnpll, Homer1, Homer3, Hook2, Hoxa2, Hoxa3, Hoxa4, Hoxa5, Hoxb13, Hoxb4, Hoxb9, Hoxc6, Hoxd1, Hpcal4, Hpgd, Hprt1, Hps4, Hpx, Hrob, Hs3st1, Hs3st3a1, Hs3st3b1, Hs3st5, Hs3st6, Hsd17b8, Hsf2bp, Hsp90aa1, Hsp90ab1, Hsp90b1, Hspa1l, Hspa4, Hspa4l, Hspb1, Hspb6, Hspb8, Hspbap1, Hspbp1, Hsph1, Htatip2, Htr3a, Htra1, Htt, Hus1, Hvcn1, Hyal1, Hyou1, Icam4, Ice2, Id3, Id4, Ier3, Ifih1, Ifit1, Ifit3, Ifnar2, Ifnb1, Ifrd2, Ift27, Igf2bp1, Igf2bp2, Igfbp6, Igflr1, Igsf23, Ikzf5, Il10, Il11, Il17f, Il17rc, Il17re, Il18bp, Il19, Il1a, Il1rap, Il1rl1, Il23a, Il24, Il6, Il9r, Ildr2, Ilf3, Ilrun, Hacl2, Impact, Inafm1, Ing3, Inhba, Inhbe, Ino80, Inpp5a, Insig1, Insl3, Insr, Ints12, Ints8, Ipo5, Ipo7, Ippk, Iqub, Irak1bp1, Irak2, Irf2, Irf2bp2, Irf6, Irs2, Irx2, Isca2, Islr2, Isyna1, Itfg2, Itga2b, Itga7, Itga9, Itgax, Itgb6, Itpkc, Itprip, Iws1, Jade1, Jag1, Jaml, Jmjd1c, Jmjd6, Jph2, Jtb, Junb, Jund, Kansl3, Kat8, Katnal1, Kbtbd8, Kcmf1, Kcnab2, Kcnh1, Kcnh4, Kcnn4, Kcnq5, Kcnt1 (PMID 33387578)
- Kcnt2, Kctd10, Kctd13, Kctd19, Kctd20, Kctd3, Kctd4, Kctd6, Kctd9, Kdm1a, Kdm4c, Kdm6b, Kdr, Kdsr, Khdc4, Kiaa0319, Kiaa1328, Kif13a, Kif18b, Kif21a, Kif21b, Kif26b, Kifc3, Klc4, Klf10, Klf15, Klf16, Klf2, Klf5, Klf9, Klhdc1, Klhdc8b, Klhl21, Klhl24, Klhl31, Klhl40, Kmt5b, Kpna4, Kpna5, Krt10, Krt16, Krt17, Krt18, Krt23, Krt80, Krt88, Krtap3-3, Ktn1, Lactb, Lag3, Lama3, Lamb2, Lamb3, Lamc2, Lamp1, Lamtor1, Lamtor3, Lap3, Larp1b, Lca5l, Lcat, Lcn3, Lcorl, Lctl, Ldhc, Lefty1, Lekr1, Lemd3, Lep, Letm2, Letmd1, Lgals3, Lgals8, Lgmn, Lhfpl2, Lhfpl6, Lif, Lims1, Lin52, Lin54, Lin7c, Litaf, Lmbrd1, Lmcd1, Lmf1, Lmo1, Lmtk2, Lonrf3, Loxl4, Lpar2, Lpcat4, Lpin1, Lrch3, Lrig2, Lrig3, Lrp11, Lrp3, Lrp4, Lrp8, Lrrc2, Lrrc23, Lrrc51, Lrrc58, Lrrc66, Lrrc69, Lrrfip1, Lrrfip2, Lrrk2, Lrrn3, Tomt, Lsg1, Lsm12, Lsm14a, Lsm3, Ltb4r, Ltbp1, Lto1, Luc7l1, Lurap1l, Lvrn, Ly6g6c, Ly6i, Lyn, Lypd3, Lypd6b, Lyrm1, Lyset, Lysmd3, Lyz2, Lzts3, M1ap, Mab21l3, Maf, Mafb, Maff, Mafg, Mafk, Magi3, Magohb, Malt1, Maml2, Man1b1, Man2c1, Manbal, Manf, Maoa, Map1lc3a, Map1s, Map2, Map3k14 (PMID 33387578)
- Map3k2, Map3k20, Map3k6, Map3k8, Map4k5, Map7, Mapk6, Mapkapk2, Mapkapk3, Marchf10, Marchf3, Mars1, Mars2, Mast1, Mast4, Max, Mbd1, Mbd6, Mbnl2, Mcemp1, Mcf2, Mcf2l, Mcfd2, Mcoln1, Mcpt3, Mcpt4, Mcrip1, Mctp1, Mcu, Mcub, Mcur1, Mdm4, Mecr, Med1, Med13, Med26, Med27, Med28, Mef2a, Mef2b, Mef2c, Mef2d, Mepce, Mest, Metap2-ps1, Metrnl, Mettl15, Mettl16, Mettl17, Mettl22, Mettl25b, Mex3d, Mfap5, Mfsd11, Mfsd2a, Mgat5b, Mgmt, Mia, Micall1, Micu1, Mid1, Mien1, Mill1, Mindy4, Mipol1, Mitf, Mix23, Mlf2, Mlh1, Mllt11, Mmaa, Mmadhc, Mme, Mmp17, Mnt, Mobp, Mocs1, Mog, Mogat1, Mok, Mospd2, Mpdu1, Mphosph8, Mpp3, Mpp7, Mppe1, Mpv17l2, Mpzl3, Mrm3, Mroh1, Mroh6, Mroh8, Mrpl24, Mrpl35, Mrpl37, Mrpl38, Mrpl45, Mrpl47, Mrpl54, Mrps18a, Mrps18b, Mrps27, Mrto4, Msantd3, Msln, Mslnl, Mst1r, Mt1a, Mt2, Mtbp, Mtcl1, Mtcp1, Mterf2, Mtf1, Mtfr1, Mthfd1l, Mthfd2, Mthfd2l, Mthfr, Mtm1, Mtmr10, Mtmr3, Mto1, Mtpap, Mtus1, Muc13, Musk, Mxd1, Mybbp1a, Mybpc3, Mybphl, Mydgf, Myl4, Mylk3, Mynn, Myo10, Myo1c, Myo1d, Myo6, Myo7a, Myrip, Mysm1, Naa16, Naa25, Nabp1, Naf1, Nagk, Nagpa, Nampt, Napa (PMID 33387578)
- Napb, Napepld, Natd1, Nbas, Nbeal1, Nbl1, Nbr1, Ncam2, Ncapg2, Ncbp3, Nceh1, Nckap5, Nckipsd, Ndel1, Ndfip2, Ndrg1, Ndrg2, Ndst3, Ndufa7, Ndufaf3, Ndufaf6, Ndufs7, Neb, Nebl, Necap1, Nectin1, Nedd4l, Nek2, Nek2l1, Nelfb, Nell2, Neu1, Neurl1, Neurl2, Neurl3, Neurod4, Nf2, Nfe2, Nfil3, Nfkb2, Nfkbib, Nfkbil1, Nfu1, Ngdn, Ngef, Ngfr, Nhej1, Nhlrc1, Nhs, Nhsl3, Nipal1, Nipal2, Nipal4, Nktr, Nkx2-4, Nkx6-1, Nle1, Nlgn1, Nlgn3, Nlrc5, Nlrp3, Nlrp6, Nmt1, Nob1, Noct, Nol10, Nop14, Nop58, Nosip, Notch4, Nox1, Npbwr1, Npc1, Npepps, Nphp4, Npm3, Npw, Npy5r, Nqo1, Nr1d1, Nr3c2, Nr4a1, Nr4a3, Nr5a2, Nrde2, Nrg1, Nrip3, Nrn1, Nsun4, Nsun6, Nt5dc3, Ntrk2, Nub1, Nudt6, Nudt9, Numb, Nup160, Nup188, Nup35, Nup42, Nup50, Nup54, Nup98, Nupr1, Nupr2, Nvl, Nxnl2, Nxph3, Oas1a, Oas1b, Oas1f, Oas1i, Oas1k, Ocel1, Odc1, Ogdh, Ogdhl, Ogn, Oit3, Opa3, Optn, Or2b11, Ormdl3, Osbp, Osbp2, Osbpl10, Osbpl3, Osbpl9, Oser1, Osgep, Osgin1, Osgin2, Osmr, Osr1, Osr2, Ostm1, Otud1, Otud3, Otud7b, Ovol1, Oxsr1, P2rx4, P2rx5, P2ry10b, P2ry4, P4ha1, Pacsin2, Padi4, Pak1, Pak3 (PMID 33387578)
- Pak4, Palm2akap2, Pals1, Pam16, Pan2, Pank4, Pappa, Paqr3, Pard3b, Pard6b, Parm1, Parp12, Parp3, Patj, Patl1, Patl2, Pawr, Pax3, Pax9, Pbdc1, Pbx3, Pbx4, Pc, Pcbp1, Pcbp3, Pcbp4, Pcdh10, Pcdh17, Pcf11, Pcgf5, Pclo, Pcmtd1, Pcnp, Pcp4l1, Pcsk1n, Pcsk5, Pcyt1a, Pcyt2, Pdcd2, Pdcd2l, Pdcl, Pde2a, Pde4dip, Pde7b, Pdgfd, Pdha1l1, Pdhb, Pdhx, Pdia5, Pdk4, Pdlim3, Pdlim5, Pdp2, Pdpk1, Pdrg1, Pdss1, Pea15, Peak1, Pef1, Peg12, Peg3, Peli3, Pelp1, Per1, Per2, Per3, Pex11g, Pex14, Pex7, Pfas, Pfdn2, Pfdn4, Pfkfb2, Pfkfb3, Pfkfb4, Pgbd5, Pgf, Pggt1b, Pglyrp2, Pgrmc1, Pgrmc2, Phc3, Phf1, Phf20, Phf20l1, Phf23, Phf3, Phlda1, Phlpp1, Phospho1, Phrf1, Phyhipl, Pi4k2a, Pi4k2b, Pias1, Pias4, Pick1, Pid1, Piezo2, Piga, Pigl, Pik3c2a, Pik3cb, Pikfyve, Pim1, Pim3, Pinx1, Pip4k2c, Pip4p1, Pip5k1a, Pip5kl1, Pipox, Pir, Pitrm1, Pitx2, Pja1, Pja2, Pkd1l1, Pkmyt1, Pknox1, Pkp1, Pla2g12b, Pla2g2e, Pla2g3, Pla2g4a, Plat, Plaur, Plb1, Plcd3, Plcd4, Plcxd2, Pld6, Plekha2, Plekha4, Plekhb1, Plekhb2, Plekhh1, Plekhm3, Plekho2, Plin2, Plk3, Plk5, Plod1, Plpp2, Plppr5, Pls3, Plscr1, Plscr2, Pltp, Pmaip1 (PMID 33387578)
- Pmepa1, Pmf1, Pmm1, Pmpcb, Pnldc1, Pno1, Pof1b, Polg2, Polq, Polr1e, Polr2c, Polr2k, Pp2d1, Ppard, Ppargc1b, Ppef1, Ppfia3, Ppid, Ppil4, Ppm1b, Ppm1d, Ppm1e, Ppm1h, Ppme1, Ppp1r13b, Ppp1r13l, Ppp1r15a, Ppp1r27, Ppp1r37, Ppp1r3b, Ppp2cb, Ppp2r3b, Ppp3ca, Ppp5c, Ppp6r3, Pram1, Prc1, Prdm1, Prdm10, Prdx3, Prelid3a, Prepl, Prim2, Prkaa2, Prkag3, Prkar1b, Prkd1, Prkrip1, Prmt3, Prmt6, Prmt7, Prnd, Prnp, Proca1, Prok2, Proser2, Prpf3, Prpf38a, Prpf38b, Prpf39, Prr32, Prrg4, Prss56, Prx, Prxl2a, Psd, Psg19, Psmb11, Psmb6, Psmd5, Psph, Pspn, Ptbp2, Ptges, Ptges2, Ptges3, Ptgr1, Ptgs2, Ptp4a1, Ptpdc1, Ptpn1, Ptpn12, Ptpn23, Ptprk, Ptprm, Ptprn, Ptrh1, Pusl1, Pxdc1, Pxmp2, Pygm, Pzp2, Qdpr, Qsox2, Qtrt1, Rab15, Rab20, Rab21, Rab22a, Rab27b, Rab30, Rab39a, Rab3b, Rab3gap2, Rab3il1, Rab44, Rab7a, Rab9b, Rabep1, Rabgef1, Rad18, Rad23b, Rad51c, Rad9a, Rai14, Rai2, Ralgapa1, Ranbp10, Ranbp17, Ranbp9, Rap1gap, Rapgef4, Rapgef5, Rapsn, Rarg, Rasa2, Rasal1, Rasal3, Rasd1, Rasgef1b, Rasgrp3, Rasl11b, Rassf8, Ratnp-3b, Rbfox1, Rbm15, Rbm18, Rbm19, Rbm25l1, Rbm28, Rbm33, Rbm47, Rbm7, Rbm8a, Rbms3, Rcan1, Rcan2, Rcc1l, Rccd1, Rce1 (PMID 33387578)
- Rchy1, Rdh10, Rdm1, Relb, Rell2, Relt, Rem2, Rest, Retreg1, Rev3l, Rexo1, Rfk, Rflna, Rfx1, Rfx3, Rgl1, Rgs16, Rgs8, Rhbdd3, Rhbdf2, Rhbdl1, Rhof, Rhoq, Rhov, Rhpn1, Ric8b, Rictor, Rig1, Rims1, Rims2, Rint1, Riok3, Ripk4, Rlf, Rlim, Rmc1, Rmdn1, Rmdn3, Rnase10, Rnasek, Rnd2, Rnd3, Rnf115, Rnf13, Rnf144b, Rnf150, Rnf167, Rnf169, Rnf185, Rnf19b, Rnf225, Rnf227, Rnf25, Rnf34, Rnf39, Rnf40, Rnf43, Rnf5, Rngtt, Rnh1, Rnls, Rnpc3, Rock1, Rora, Rorb, Rpap1, Rpf1, Rpl37, Rpl7l1, Rpp21, Rpp30, Rps4x, Rps4x-ps9, Rps6ka5, Rps6kb2, Rps6kl1, Rptor, Rragd, Rras, Rrp12, Rrp9, Rsf1, Rsrc2, Rsrp1, RT1-A, RT1-A1, RT1-A2, RT1-A3, RT1-CE1, RT1-CE10, RT1-CE12, RT1-CE15, RT1-CE16, RT1-CE3, RT1-CE4, RT1-CE5, RT1-CE7, RT1-DOa, RT1-O1, RT1-S3, RT1-T24-3, RT1-T24-4, Rtn4r, Rtp3, Rttn, Rubcnl, Rufy1, Rufy3, Rundc3a, Runx1, Runx1t1, Runx2, Rusc2, Rwdd3, Rxfp1, Rxylt1, Safb, Samd4a, Samd4b, Samhd1, Sap18-ps1, Saraf, Sarnp, Sars1, Sars2, Sart3, Sash1, Sbds, Sbno2, Sbsn, Scin, Scly, Scn3a, Scn5a, Scpep1, Scrn1, Scube2, Sdcbp, Sdcbp2, Sde2, Sdhc, Sec11c, Sec24a, Sec61a2, Secisbp2l, Sele, Selenok, Sema3b, Sema3c, Sema3e (PMID 33387578)
- Sema4f, Sema7a, Senp2, Sepsecs, Serac1, Serf2, Serinc3, Serinc4, Serp2, Serpina1, Serpinb10, Serpinb2, Serpinb7, Serpinb8, Serpine1, Serpinf2, Serpinh1, Serpini1, Sesn2, Sfmbt2, Sfxn1, Sgca, Sgk3, Sgms1, Sgms2, Sgpp1, Sh2b1, Sh2d4a, Sh2d4b, Sh2d5, Sh3bgr, Sh3bp2, Sh3gl2, Sh3rf2, Sh3rf3, Shc4, Shd, Shf, Shisa4, Shmt1, Siah2, Sidt2, Siglecg, Sik1, Sik3, Sil1, Sipa1l2, Sipa1l3, Sirt2, Sirt3, Sirt4, Sirt5, Six1, Skic3, Skil, Skor1, Slain2, Slc11a2, Slc12a2, Slc12a4, Slc13a3, Slc15a4, Slc16a10, Slc16a11, Slc16a5, Slc16a6, Slc17a5, Slc17a6, Slc18a1, Vat1, Slc19a1, Slc22a23, Slc22a25, Slc22a5, Slc23a2, Slc23a3, Slc25a19, Slc25a22, Slc25a25, Slc25a27, Slc25a30, Slc25a33, Slc25a37, Slc25a38, Slc25a39, Slc25a44, Slc26a11, Slc26a6, Slc26a7, Slc27a4, Slc2a1, Slc2a7, Slc2a8, Slc30a1, Slc30a3, Slc30a4, Slc31a1, Slc33a1, Slc35c2, Slc35d1, Slc35e4, Slc35f2, Slc36a1, Slc37a2, Slc38a3, Slc39a8, Slc3a2, Slc41a2, Slc44a3, Slc49a3, Slc4a7, Slc4a9, Slc50a1, Slc52a3, Slc6a15, Slc6a20a, Slc6a9, Slc7a11, Slc7a5, Slc7a6os, Slc9a2, Slc9a5, Slc9a8, Slc9b2, Slco3a1, Slco5a1, Slfn9, Smad1, Smad7, Smagp, Smcr8, Smg5, Smg7, Smg9, Smim14, Smim7, Smndc1, Smox, Smyd4, Snai2, Snap91, Snapc1, Snapc2, Sncaip, Snorc, Snrk, Snrnp48, Snrpa1, Snta1, Sntb2, Sntg2 (PMID 33387578)
- Snx11, Snx13, Snx15, Snx16, Snx32, Snx33, Snx8, Socs3, Socs5, Sod1, Sohlh1, Sorbs3, Sord, Sox17, Sp140, Sp2, Spag1, Spag7, Spag9, Spatc1, Spats2l, Spdya, Spg11, Spg7, Spi1, Spindoc, Spmip1, Spns1, Spry1, Spry4, Spryd3, Spryd7, Spsb2, Sptan1, Spty2d1, Sqstm1, Srebf1, Srek1, Srf, Srfbp1, Srgap1, Srp54a, Srrd, Srrm1, Srsf11, Srsf2, Srsf3, Srsf4, Ssna1, Ssu72, St13, St3gal3, St3gal4, St3gal6, St7l, St8sia4, Stac2, Stag1, Stard13, Stbd1, Stc2, Steep1, Stk11ip, Stk3, Stk32c, Stk38l, Stk40, Stmnd1, Stom, Stpg3, Stradb, Strn4, Sts, Stx11, Stx1a, Stx3, Stx5, Stxbp1, Stxbp5, Styxl2, Sult2b1, Sult4a1, Supv3l1, Susd6, Svop, Swap70, Swt1, Syngr3, Synpo2, Synpo2l, Sys1, Syt1, Syt12, Taar1, Taf1c, Taf2, Taf4b, Taf6l, Taf7, Tagln, Tanc1, Taok1, Taok3, Tapt1, Tars3, Tat, Tatdn2, Tbata, Tbc1d17, Tbc1d2, Tbc1d23, Tbc1d25, Tbc1d9, Tbcb, Tbcc, Tbccd1, Tbcel, Tbkbp1, Tbx15, Tbx18, Tbx19, Tbx2, Tcea2, Tceal3, Tceal6, Tceal9, Tceanc, Tcf25, Tcf7l2, Tchhl1, Tcim, Tcn2, Tdp2, Tdrd12, Tdrd5, Tead1, Tead3, Tec, Tef, Tent5c, Tent5d, Terf2, Tesc, Tex14, Tex15, Tex2, Tex26, Tfcp2, Tfe3, Tfeb (PMID 33387578)
- Tgds, Tgfa, Tgfb3, Tgfbr1, Tgm1, Tgm7, Thada, Thbs2, Thnsl1, Thoc6, Thsd1, Thsd7a, Thtpa, Thumpd2, Tia1, Tiam2, Timm22, Timm44, Timm50, Timm8a1, Tinagl1, Tinf2, Tiprl, Tjap1, Tlk2, Tll2, Tlr2, Tlr4, Tlr6, Tm4sf19, Tm4sf4, Tm6sf2, Tmc7, Tmcc1, Tmco4, Tmco5b, Tmed1, Tmeff1, Tmem106a, Tmem108, Tmem134, Tmem135, Tmem140, Tmem141, Tmem144, Tmem151a, Tmem167b, Tmem171, Tmem183a, Tmem191c, Tmem198, Vma12, Tmem207, Tmem214, Tmem222, Tmem230, Tmem235, Tmem242, Tmem243, Tmem248, Tmem256, Tmem269, Tmem33, Tmem39a, Tmem68, Tmem71, Tmem86a, Tmem86b, Tmem98, Tmod4, Tmprss7, Tnfaip3, Tnfaip6, Tnfsf13b, Tnfsf15, Tnfsf18, Tnip2, Tnk2, Tnn, Tnpo2, Tob1, Tob2, Togaram1, Tollip, Tom1, Tom1l2, Tomm6, Top3b, Topors, Tor1aip2, Tox, Tox4, Tp53inp2, Tp53rkb, Tpcn2, Tph1, Tppp, Tpst1, Tra2a, Trabd, Traf2, Traf3ip3, Trafd1, Trank1, Trappc14, Trappc2l, Trappc2ll1, Trappc8, Trarg1, Trib3, Trim16, Trim17, Trim24, Trim26, Trim3, Trim36, Trim43a, Trim63, Trim65, Trim66, Trim68, Trim69, Trim7, Trim72, Trip6, Trit1, Trmo, Trmt10a, Trmt1l, Trmt44, Trpc3, Trpm1, Trps1, Trpv1, Trpv2, Trpv3, Tsc1, Tsc22d1, Tsen15, Tshr, Tsks, Tspan15, Tspan2, Tspan5, Tsr2, Tsr3, Ttc16, Ttc19, Ttc21a, Ttc27 (PMID 33387578)
- Ttc39b, Ttc39c, Ttc4, Ttc7a, Ttc7b, Ttll6, Ttll7, Ttyh2, Tuba4a, Tuba8, Tubb3, Tuft1, Txndc12, Txndc16, Txnl1, Txnrd1, Txnrd2, Tyw5, U2af1, U2surp, Uaca, Uap1, Uap1l1, Uba3, Ubald1, Ubap1, Ubap2l, Ubash3a, Ubash3b, Ubb, Ube2b, Ube2d3, Ube2f, Ube2g2, Ube2h, Ube2m, Ube2ql1, Ube2s, Ubn1, Ubqln2, Ubtd1, Uck1, Ufl1, Ufsp2, Unc13a, Unc13b, Unk, Upf3a, Upk1a, Upk3bl1, Urb1, Urb2, Urm1, Uso1, Usp13, Usp15, Usp18, Usp19, Usp2, Usp20, Usp22, Usp25, Usp27x, Usp36, Usp38, Usp44, Usp49, Usp53, Usp54, Utp14a, Utp15, Utp18, Utp25, Uts2b, Uvrag, Vac14, Vapa, Vbp1, Vcf2, Vegfa, Vegfb, Vegfc, Vgf, Vnn1, Vom2r44, Vpreb3, Vps11, Vps16, Vps26a, Vps35, Vps35l, Vps37a, Vps37b, Vsig10, Vsig10l, Vsir, Vwa5a, Vwa5b2, Vwf, Wac, Washc4, Wasl, Wbp11, Wbp2, Wdcp, Wdfy1, Wdr20, Wdr26, Wdr33, Wdr36, Wdr4, Wdr43, Wdr62, Wdr7, Wdr70, Wdr75, Wee1, Wfdc18, Whamm, Wif1, Ccn4, Ccn5, Wiz, Wnk3, Wnt9a, Wsb1, Wsb2, Wwc2, Wwc3, Xab2, Xaf1, Xirp1, Xirp2, Xkr6, Xpnpep3, Xpo1, Xrcc4, Xrn1, Xylb, Yae1, Yif1b, Yod1, Ypel2, Ypel5, Yrdc, Ythdc2, Chchd2l2, Zbtb11, Zbtb17, Zbtb21 (PMID 33387578)
- Zbtb24, Zbtb38, Zbtb40, Zbtb43, Zbtb48, Zc2hc1c, Zc3h10, Zc3h12a, Zc3h13, Zc3h3, Zc3h6, Zc3h8, Zc3hav1, Zc3hc1, Zcchc2, Zcchc4, Zdhhc14, Zdhhc17, Zeb2, Zfand2a, Zfand2b, Zfat, Zfp110, Zfp142, Zfp143, Zfp207, Zfp280c, Zfp335, Zfp346, Zfp35, Zfp367, Zfp394, Zfp407, Zfp438, Zfp458, Zfp507, Zfp516, Zfp521, Zfp526, Zfp532, Zfp57, Zfp598, Zfp622, Zfp715, Zfp819, Zfp84, Zfp868, Zfp964, Zfr2, Zfyve19, Zfyve27, Zglp1, Zgrf1, Zhx2, Zmiz2, Zmym1, Zmym6, Zmynd15, Znf354b, Zranb1, Zswim1, Zswim3, Zswim4, Zwilch, Zxdc, Zyx (PMID 33387578)
- Aars1, Abcb1a, Abcc2, Abce1, Abcg1, Abcg3l2, Abhd2, Abhd4, Abhd6, Abi1, Acadm, Acap1, Acat1, Acd, Acin1, Acp5, Acsl5, Acss1, Acss2, Actb, Actg1, Actn1, Actr2, Actr3, Adam17, Adamts1, Adar, Adcy7, Add3, Adgre5, Adgrg6, Adh4, Adnp, Adprh, Adsl, Adss2, Aebp2, Aga, Ago1, Ahcyl1, Aif1, Aifm1, Aimp1, Ak3, Akap13, Akap8, Akr1a1, Akr1b1, Akr1c14, Akt1, Aldh18a1, Aldh3a2, Alg12, Alg5, Alkbh1, Amigo1, Anapc2, Ankrd10, Ankrd28, Anp32a, Anp32b, Anxa1, Anxa11, Anxa2, Anxa5, Anxa6, Ap3d1, Ap3m1, Apaf1, Apbb1ip, Apex1, Api5, App, Aprt, Sh2b2, Aqr, Arf4, Arf6, Arfgap2, Arhgap15, Arhgap17, Arhgap18, Arhgap4, Arhgap9, Arhgdib, Arhgef1, Arhgef18, Arhgef3, Arhgef6, Arid1a, Arid2, Arl1, Arl11, Arl6ip5, Arpc3, Arpc5, Arpc5l, Arsb, Ash2l, Atf1, Atf3, Atf4, Atf7ip, Atic, Atp13a1, Atp1a1, Atp2a2, Atp2a3, Atp2b1, Atp5f1a, Atp5f1c, Atp5f1e, Atp5mc1, Atp5mc2, Atp5mc3, Atp6v1a, Atp6v1b2, Atp6v1c1, Atrx, Atxn10, Atxn2, Atxn7l3b, Aurkaip1, Axin1, B2m, B3gnt2, B4galnt1, B4galt1, B4galt5, Bag2, Baz1a, Bbc3, Bcl10, Bcl11b, Bcl2a1, Bcl3, Bcl6, Bcl9l, Bclaf1, Bex1, Bid, Bin1, Bin2, Bptf, Brd7, Brd9, Hgh1, Bst1, Btg1, Btg2 (PMID 22061828)
- Bub3, Bud23, Bzw1, C1qbp, C4b, Cab39, Cad, Calm1, Calm2, Camk2d, Camk4, Camlg, Cand1, Cap1, Capn7, Capza1, Capza2, Card11, Casp1, Casp2, Casp4, Casp8ap2, Cast, Cbfb, Cblb, Cbx3, Ccdc6, Ccdc69, Ccl2, Ccl4, Ccl5, Ccl6, Ccm2, Ccnc, Ccng1, Ccng2, Ccnk, Ccnl1, Ccnt2, Ccny, Ccr1, Cct3, Cct4, Cct5, Cct6a, Cct7, Cd14, Cd164, Cd2, Cd2ap, Cd2bp2, Cd37, Cd38, Cd3d, Cd3e, Cd3g, Cd247, Cd4, Cd44, Cd48, Cd5, Cd53, Cd68, Cd74, Cd79b, Cd81, Cd83, Cd8a, Cd8b, Cd9, Cdc42, Cdc42se1, Cdc42se2, Cdh23, Cdk17, Cdk19, Cdk2ap2, Cdk4, Cdt1, Cebpz, Cep170, Cfl1, Cfl2, Cggbp1, Chchd1, Chd1, Chd3, Chfr, Chmp1a, Chmp1b, Chrac1, Chsy1, Chuk, Cic, Ciita, Cited2, Clcn7, Cldn1, Clec12a, Clint1, Clip1, Clk1, Clk4, Clp1, Clta, Cltc, Cmah, Cmtm6, Cnih1, Cnih4, Cnnm3, Cnot2, Cnot6l, Cnot7, Cnot9, Cnp, Col10a1, Commd3, Comtd1, Copa, Copb1, Copg1, Cops8, Coro1a, Coro1b, Coro1c, Coro7, Cotl1, Cox7c, Cpd, Cpeb1, Cpeb2, Cpsf2, Cpsf3, Cpsf6, Cpt1a, Cr1l, Creb3, Crebbp, Crnkl1, Cs, Cse1l, Csk, Csnk1a1, Csnk1d, Csnk1g3, Csnk2a1, Csnk2a2, Csnk2b, Cstb (PMID 22061828)
- Cstf2t, Ctdsp1, Ctnnb1, Ctnnbl1, Ctps1, Ctsa, Ctsc, Ctsd, Ctsh, Ctsz, Cul1, Cul3, Cxadr, Cxcl10, Cxcl11, Cxcr3, Cyba, Cybb, Cycs, Cyfip2, Dapk3, Dctn5, Dctn6, Ddost, Ddx1, Ddx17, Ddx21, Ddx39a, Ddx39b, Ddx3x, Ddx41, Ddx46, Ddx6, Degs1, Dgka, Dgkz, Dhx15, Dhx29, Dhx30, Dhx33, Dhx36, Dhx9, Dimt1, Dld, Dlgap1, Dmtf1, Dnaja2, Dnajb9, Dnajc2, Dnajc3, Dnpep, Dph1, Dpp7, Dpysl2, Rbm45, Dtymk, Dusp22, Dusp3, Dym, Dync1h1, Dync1i2, Dynlt1, Dyrk2, E2f6, Ebna1bp2, Ece2, Ect2, Edem1, Eef1a1, Eef1b2, Efemp2, Egfr, Ehmt1, Ei24, Eid2, Eif2b1, Eif2s1, Eif2s2, Eif3a, Eif3b, Eif3d, Eif3e, Eif3f, Eif3g, Eif3l, Eif4a1, Eif4a2, Eif4a3, Eif4g2, Eif5a, Elac2, Elf1, Elf2, Elk3, Elk4, Elp2, Emp3, Ep300, Epc1, Eprs1, Erap1, Ero1a, Espl1, Etf1, Etfa, Etnk1, Ets1, Ets2, Etv3, Evl, Exoc2, Exosc7, Ext1, Ezr, F2r, Faah, Fads1, Fam76b, Fam98a, Fas, Fbl, Fbxl5, Fbxo10, Fbxo22, Fbxo3, Fbxo31, Fbxw11, Fcer2, Fcgr2b, Fcgr3a, Fcho2, Fchsd2, Fem1c, Fgb, Fhl1, Fip1l1, Fkbp1a, Fkbp4, Fli1, Fmnl1, Fnbp4, Fnta, Foxk2, Foxo1, Foxp1, Fxyd5, Fyn, G3bp1, Gaa, Gabpa (PMID 22061828)
- Gabpb1, Gar1, Gas5, Gata3, Gba1, Gbp2, Gbp4, Gdi1, Gdi2, Gfra3, Gga2, Ggh, Gimap4, Gimap5, Gimap6, Gimap7, Glce, Gle1, Glipr1, Glrx3, Gls, Glud1, Gm2a, Gmfg, Gmps, Gnai3, Gnaz, Gnb1, Gng2, Gnl3, Gns, Gosr1, Got2, Gp1bb, Gpatch4, Gpi, Gpnmb, Gpr108, Gpr68, Gps1, Grap, Grb2, Grk6, Grn, Gspt1, Gstm1, Gsto1, Gtf2b, Gtf2h2, Gtf3c2, Guca2a, Gusb, Gxylt1, Gzma, Gzmk, Gzmm, H2az1, H2az2, Hadh, Hao1, Hars2, Hbp1, Hck, Hcls1, Hdac1, Heatr1, Heca, Helb, Herc3, Herc4, Herpud1, Hexa, Hfe, Hmg20a, Hmgb2, Hmgcr, Hmgn1, Hnrnpa1, Hnrnpa2b1, Hnrnpa3, Hnrnpab, Hnrnpc, Hnrnpd, Hnrnpdl, Hnrnpf, Hnrnph1, Hnrnpk, Hnrnpr, Hnrnpu, Hopx, Hpcal1, Hps3, Hsd17b10, Hsd17b12, Hspa8, Hspa9, Hspd1, Hspe1, Htra2, Iah1, Iars1, Icam1, Icos, Id2, Idh3b, Idua, Ier5, Ifi27, Ifi27l2a, Ifi30, Ifi44, Ifi44l, Ifit2, Ifitm1, Ifitm2, Ifnar1, Ifngr2, Ifrd1, Igbp1, Igf1r, Igtp, Ikbkb, Il16, Il17ra, Il27ra, Il2ra, Il2rg, Il4r, Il7, Ilk, Immt, Impa1, Impdh2, Inpp5b, Inpp5d, Ints6, Ipmk, Ipo9, Iqgap1, Irak3, Irf1, Irf3, Irf7, Irf8, Irf9, Irgm, Isg15, Itch, Itgb2, Itgb7 (PMID 22061828)
- Itprid2, Jak1, Kat6a, Kat7, Kbtbd2, Kdelr1, Kdelr2, Kdm1b, Kdm2a, Kdm3a, Kdm5a, Khdrbs1, Kidins220, Kif2a, Klf3, Klf4, Klf6, Klhl6, Klrb1a, Klrg1, Kmt2a, Kmt2e, Kng1, Kpnb1, Kras, Krr1, Krtcap2, L3mbtl3, Lamp2, Laptm5, Larp1, Larp4b, Lars1, Lasp1, Lat, Lck, Lcp1, Lcp2, Ldb1, Ldha, Lef1, Leng8, Leprotl1, Lgals3bp, Lgals9, Lman2, Lmo4, Lonp1, Lpxn, Lrpprc, Lsm5, Lsm8, Lsp1, Ltn1, Ly6c, Ly6e, Ly86, Ly96, Lypla1, Lyst, Lyz2, Macroh2a1, Maea, Mageh1, Magoh, Maml1, Man1a1, Man1c1, Man2a1, Man2b1, Map3k1, Map3k12, Map3k3, Map4k1, Map4k2, Map4k3, Mapk1, Mapk14, Mapk1ip1l, Mapre1, Marchf7, Marcks, Mark3, Matr3, Mbp, Mcl1, Mcm2, Mcrs1, Mcts1, Mdh1, Mdm2, Med13l, Med4, Men1, Mettl3, Mex3b, Mfn2, Mfng, MFSD14A, Mgat2, Mgst1, Mia2, Mical1, Mier1, Mif, Milr1, Mindy3, Mkks, Mlec, Mllt6, Mmgt1, Mnat1, Mnda, Mogs, Morc3, Mpc1, Mpeg1, Mphosph6, Mpv17l, Mrpl1, Mrpl12, Mrpl17, Mrpl18, Mrpl23, Mrpl4, Mrpl41, Mrpl51, Mrpl52, Mrpl58, Mrps16, Mrps17, Mrps23, Mrps26, Mrps30, Mrps33, Mrps34, Mrps5, Mrps9, Mrtfa, Ms4a1, Msh2, Msl2, Msrb1, Mtch1, Mterf1, Mtpn, Mvp, Mx1, Mx2, Myc (PMID 22061828)
- Mycbp2, Myd88, Myl12b, Mylip, Myo1f, Myo1g, Myo9b, Naa15, Naa20, Naa35, Naa50, Nab1, Naca, Nadk, Nap1l1, Nap1l4, Nars1, Naxe, Ncbp1, Ncbp2, Nck1, Nckap1l, Nucleolin, Ncoa1, Ncoa3, Ncoa7, Ncor1, Ndfip1, Ndufa10, Ndufab1, Ndufaf4, Ndufb5, Ndufc2, Ndufs4, Ndufs5, Nek7, Nek9, Nelfa, Nemp2, Nfat5, Nfatc3, Nfkb1, Nfkbia, Nfkbiz, Nfrkb, Nfx1, Ngrn, Nherf1, Nipa2, Nipsnap3b, Nisch, Nme1, Nme2, Nmi, Nmt2, Nnt, Noc2l, Noc4l, Nop58, Nol7, Nono, Nop10, Notch1, Notch2, Npc2, Npm1, Nprl2, Nptn, Npy, Nr1d2, Nr3c1, Nrp1, Ntmt1, Nubp1, Nudc, Nudt16l1, Nudt21, Nudt4, Numa1, Nup153, Nup205, Nup62, Nup88, Nus1, Oasl, Oga, Ogfr, Orai2, Ostf1, Otulinl, Oxa1l, Oxct1, P2ry10, P4hb, Pabpn1, Pafah1b1, Paics, Paqr6, Parg, Parl, Parp1, Parp14, Parp9, Pbp2, Pbxip1, Pcm1, Pcmtd2, Pcna, Pctp, Pcyox1, Pdcd4, Pdcd5, Pdcd6, Pdcd6ip, Pdcl3, Pde4b, Pdha1, Pdha2, Pdia6, Pdk1, Pdpn, Peli1, Pes1, Pfdn1, Pfkp, Pgam1, Pgghg, Pgk1, Pgm2l1, Pgs1, Phax, Phb2, Phc2, Phf11, Phf2, Phf5a, Picalm, Pigk, Pik3ap1, Pik3c2b, Pik3cd, Pin1, Pitpna, Pitpnm1, Pkn1, Plac8, Plekha3, Plekhm2, Plk2, Plp2 (PMID 22061828)
- Plpbp, Plrg1, Pmm2, Pnisr, Pnp, Pnrc1, Pnrc2, Pold4, Pole4, Polg, Polr1d, Polr1f, Polr2a, Polr2b, Polr2d, Polr2g, Polr2h, Polr3d, Pomt1, Pon2, Pou2af1, Ppan, Ppia, Ppib, Ppil1, Ppm1g, Ppp1cb, Ppp1cc, Ppp1r10, Ppp1r11, Ppp1r12a, Ppp1r14b, Ppp1r2, Ppp1r8, Ppp2ca, Ppp2r1a, Ppp2r2a, Ppp2r2d, Ppp2r5a, Ppp2r5c, Ppp3cb, Ppp4r2, Ppp4r3b, Ppp6c, Pprc1, Pptc7, Prdm2, Prex1, Prf1, Prkacb, Prkar1a, Prkcb, Prkch, Prkcq, Prkcsh, Prkd3, Prmt1, Prmt5, Prpf19, Prpf4b, Prpf8, Prps2, Prpsap2, Prr12, Prrc2b, Prtfdc1, Psd4, Psip1, Psma1, Psma2, Psma3, Psma4, Psma5, Psma7, Psmb10, Psmb2, Psmb3, Psmb4, Psmb8, Psmb9, Psmc2, Psmd11, Psmd8, Psmd9, Psme1, Psme2, Psme3, Psmg1, Pstpip1, Ptbp1, Ptbp3, Ptdss1, Ptgs1, Ptma, Ptpn11, Ptpn18, Ptpn2, Ptpn22, Ptpn6, Ptprc, Ptpre, Pts, Pum1, Pum2, Pura, Pvr, Pxk, Pycard, Rab12, Rab14, Rab1a, Rab2a, Rab24, Rab27a, Rab29, Rab3d, Rab3ip, Rab40c, Rab7a, Rab8a, Rabac1, Rabgap1l, Rac1, Rac2, Raf1, Rai1, Ralb, Ralgps2, Ramp1, Ran, Rangap1, Rap1b, Rapgef2, Rars1, Rasa3, Rasgrp1, Rasgrp2, Rassf1, Rassf5, Rb1, Rbbp6, Rbbp7, Rbck1, Rbl2, Rbm24, Rbm27, Rbm39, Rbm5, Rbmxl1, Rcl1 (PMID 22061828)
- Rcor1, Reps1, Rere, Rexo2, Rfc1, Rftn1, Rfx5, Rgs10, Rgs2, Rgs3, Rheb, Rhob, Rhobtb2, Rhog, Rhoh, Rhot1, Rhot2, Rin3, Ripk1, Ripk2, Ripk3, Ripor2, Rmnd1, Rnaseh2a, Rnasel, Rnaset2, Rnf111, Rnf114, Rnf125, Rnf149, Rnf19a, Rnf213, Rnf4, Rnf44, Rnmt, Rnps1, Rpa1, Rpl13, Rpl14, Rpl17, Rpl18, Rpl22, Rpl23, Rpl27, Rpl27a, Rpl3, Rpl30, Rpl31, Rpl34, Rpl36a, Rpl4, Rpl5, Rpl6, Rpl7a, Rpl8, Rpl9, Rplp0, Rplp1, Rpn1, Rpn2, Rpp40, Rps10, Rps11, Rps13, Rps15a, Rps17, Rps19, Rps2, Rps27, Rps27a, Rps28, Rps3, Rps5, Rps6, Rps7, Rps8, Rpsa, Rpusd2, Rragc, Rras2, Rsad2, RT1-Ba, RT1-Bb, RT1-Da, RT1-Db1, Rt1-ec2, Rtp4, Runx3, Rybp, S100a10, S100a11, S100a4, S100a6, S1pr1, Sacm1l, Sap18, Sash3, Sat1, Satb1, Sbno1, Scamp2, Scamp4, Scap, Scarb2, Scd2, Scfd1, Scp2, Scyl2, Sdad1, Sdf2l1, Sdha, Sdhb, Sdhd, Sec11a, Sec23b, Sec61g, Secisbp2, Sel1l, Sell, Sema4a, Sema4d, Senp7, Sephs2, Serbp1, Serinc1, Serpina3n, Serpinb6b, Serpinb9, Sesn1, Sf3b1, Sf3b2, Sf3b3, Sf3b5, Sfpq, Srsf3, Sgk1, Sgpl1, Sh2d3c, Sh3bgrl3, Sh3kbp1, Shmt2, Sik2, Sin3b, Sirpb2, Skap1, Slc12a6, Slc20a1, Slc25a12, Slc25a24, Slc25a28 (PMID 22061828)
